PRKAA1 (protein kinase, AMP-activated, alpha 1 catalytic subunit)
Signalling relations curated in SPIKE. Organism: Homo sapiens.

- Member of: AMPK (complex)
- Interacts with: HSPA5 (Y2H) [PMID 17145710]; PRKAG1 (Y2H) [PMID 17145710]; PRKAB1 (Y2H) [PMID 17145710, 18480843]; PRKAB2 (Y2H) [PMID 17145710]; HSP90AA1 (Y2H) [PMID 17145710]; CDC37 (Y2H) [PMID 17145710]; SLC25A5 (Y2H) [PMID 17145710]